Reaction: NADPH + O2 + alpha-Cedrene <-> H+ + H2O + NADP+ + Cedr-8-ene-15-ol (SABIO-RK)

Hyoscyamus muticus: premnaspirodiene oxygenase (EC 1.14.14.151), CYP71D55 (A6YIH8). Source: Functional characterization of premnaspirodiene oxygenase, a cytochrome P450 catalyzing regio- and stereo-specific hydroxylations of diverse sesquiterpene substrates (PMID 17715131).
  alpha-Cedrene + NADPH + O2 => H2O + NADP+ + H+ + Cedr-8-ene-15-ol; rate law Michaelis-Menten; recombinant; 30 °C; concentration(NADPH) 0.0024 M, Km(alpha-Cedrene) 2.65e-05 ± 1.1e-06 M, concentration(unknown compound) 9e-08 M, kcat 0.1 ± 0.01 s^-1, kcat/Km(alpha-Cedrene) 0 M^-1 s^-1, concentration(alpha-Cedrene) 5e-06 to 6e-05 M